Molybdopterin biosynthesis in Paraburkholderia phymatum (strain DSM 17167 / CIP 108236 / LMG 21445 / STM815) (Burkholderia phymatum)

Class: Cofactor biosynthesis

Member: Cyclic pyranopterin monophosphate synthase, gene moaC (Bphy_0449), UniProt B2JDC4, EC 4.6.1.17
  (8S)-3',8-cyclo-7,8-dihydroguanosine 5'-triphosphate = cyclic pyranopterin phosphate + diphosphate [RHEA:49580]
  Evidence for the pathway: by sequence model
